Organism: Thiobacillus denitrificans (strain ATCC 25259 / T1)

Sub-pathway: pyridoxine 5'-phosphate from D-erythrose 4-phosphate
Step 3 of 5: Phosphoserine aminotransferase, gene serC (Tbd_0949), UniProt Q3SK88, EC 2.6.1.52
  O-phospho-L-serine + 2-oxoglutarate = 3-phosphooxypyruvate + L-glutamate [RHEA:14329]
  4-(phosphooxy)-L-threonine + 2-oxoglutarate = (R)-3-hydroxy-2-oxo-4-phosphooxybutanoate + L-glutamate [RHEA:16573]
  Cofactors: pyridoxal 5'-phosphate
  Location: Cytoplasm
  Evidence for the pathway: by sequence model
Step 5 of 5: Pyridoxine 5'-phosphate synthase, gene pdxJ (Tbd_2083), UniProt Q3SH53, EC 2.6.99.2
  3-amino-2-oxopropyl phosphate + 1-deoxy-D-xylulose 5-phosphate = pyridoxine 5'-phosphate + phosphate + 2 H2O + H(+) [RHEA:15265]
  Location: Cytoplasm
  Function: Catalyzes the complicated ring closure reaction between the two acyclic compounds 1-deoxy-D-xylulose-5-phosphate (DXP) and 3-amino-2-oxopropyl phosphate (1-amino-acetone-3-phosphate or AAP) to form pyridoxine 5'-phosphate (PNP) and inorganic phosphate.
  Evidence for the pathway: by sequence model

Pathway: pyridoxine 5'-phosphate biosynthesis (cofactor biosynthesis) in Thiobacillus denitrificans (strain ATCC 25259 / T1).
